WNT8B (wingless-type MMTV integration site family, member 8B)
Signalling relations curated in SPIKE. Organism: Homo sapiens.

Member of: WNT (family)
Upstream: SIX3 inhibits (-) WNT8B by transcription regulation [Liu 2010, PMID 20890044]